beta-D-Gal-(1->6)-beta-D-Glcl-(1->3)-beta-D-Gal-(1->3)-alpha-D-GalNAc-PP-Und (cpd47246) in ModelSEED biochemistry

formula C81H133NO27P2, charge -2, mass 1614.88; SMILES CC(=O)N[C@H]1[C@@H](OP(=O)([O-])OP(=O)([O-])OC/C=C(/C)CC/C=C(/C)CC/C=C(/C)CC/C=C(/C)CC/C=C(/C)CC/C=C(/C)CC/C=C(/C)CC/C=C(/C)CC/C=C(\C)CC/C=C(\C)CCC=C(C)C)O[C@H](CO)[C@H](O)[C@@H]1O[C@@H]1O[C@H](CO)[C@H](O)[C@H](O[C@@H]2O[C@H](CO[C@@H]3O[C@H](CO)[C@H](O)[C@H](O)[C@H]3O)[C@@H](O)[C@H](O)[C@H]2O)[C@H]1O; InChIKey KELKYVRCOVHNPE-DLQIKANUSA-L

Synonyms: beta-D-galactosyl-(1->6)-beta-D-glucopyranosyl-(1->3)-beta-D-galactosyl-(1->3)-N-acetyl-alpha-D-galactosaminyl-diphospho-ditrans,octacis-undecaprenol

MetaCyc CPD-24058

Formed in:
- UDP-D-galactopyranose + beta-D-Glcl-(1->3)-beta-D-Gal-(1->3)-alpha-D-GalNAc-diphospho-ditrans,octacis-undecaprenol <=> UDP + H+ + beta-D-Gal-(1->6)-beta-D-Glcl-(1->3)-beta-D-Gal-(1->3)-alpha-D-GalNAc-PP-Und (rxn59331)
Consumed in:
- CMP-N-acetylneuraminate + beta-D-Gal-(1->6)-beta-D-Glcl-(1->3)-beta-D-Gal-(1->3)-alpha-D-GalNAc-PP-Und <=> CMP + H+ + alpha-Neu5Ac-(2->6)-beta-D-Gal-(1->6)-beta-D-Glcl-(1->3)-beta-D-Gal-(1->3)-alpha-D-GalNAc-PP-Und (rxn60177)